Regulon: L19_leader regulon
Species: Leuconostoc mesenteroides subsp. mesenteroides ATCC 8293
Database: RegPrecise 3
Biological process: Ribosome biogenesis
Regulator family: RF00556
Regulog: L19_leader - Lactobacillaceae
Regulator type: RNA regulatory element
Size: 1 genes in 1 operons
Method: comparative genomics reconstruction; positions are relative to the first gene's start codon

Regulated operons:
- rplS. Element: CGATAATCCGCTGTG... at -63 (score 25.5). Genes: rplS (LEUM_0607): LSU ribosomal protein L19p.
